# Mirtazapine
KEGG drug group DG02838

Class
* Cardiovascular agent
* DG01466  Adrenergic receptor antagonist
* DG01465  alpha-Adrenergic receptor antagonist
* DG01460  alpha2-Adrenergic receptor antagonist
* Neuropsychiatric agent
* DG01729  Tetracyclic antidepressant
* DG03077  Noradrenergic and specific serotonergic antidepressant (NaSSA)
* Gastrointestinal agent
* DG01489  5-HT3-receptor antagonist
* Metabolizing enzyme substrate
* DG01892  CYP1A2 substrate
* DG01644  CYP2D6 substrate
* DG01633  CYP3A/CYP3A4 substrate
* DG02913  CYP3A4 substrate

Members
* D00563  Mirtazapine (JAN/USP/INN)  <JP/US>
* D11056  Mirtazapine hydrate (JAN)

Comment
* ATC code: N06AX11
